# GSK3B (glycogen synthase kinase 3 alpha)

Organism: Gallus gallus
Source: PhosphoSitePlus kinase-substrate dataset
Notation: residue and position, then seven residues on each side, with modifiable residues in lower case

Substrates (2):
- MYLK (myosin light chain kinase): S1765 GRKAsGssPTsPINA (in vitro, human kinase)
- PTK2 (protein tyrosine kinase 2): S722 PSRPGYPsPRSsEGF (in vivo and in vitro, human kinase)
